Organism: Arabidopsis thaliana
Source: AraCyc PMN 17

Reactions in order:
1. a [glycerolipid]-linoleate + 2 reduced ferredoxin [iron-sulfur] cluster + dioxygen + 2 H+ => a [glycerolipid]-α-linolenate + 2 oxidized ferredoxin [iron-sulfur] cluster + 2 H2O (EC 1.14.19.35)
   enzyme: linolenate Δ15 desaturase, encoded by fad3 (AT2G29980.1), fad7 (AT3G11170.1)
2. a [glycerolipid]-linoleate + 2 ferrocytochrome b5 + dioxygen + 2 H+ => a [glycerolipid]-α-linolenate + 2 ferricytochrome b5 + 2 H2O (EC 1.14.19.25)
   enzyme: linoleate desaturase, encoded by fad3 (AT2G29980.1)
   enzyme: acyl-lipid omega-3 desaturase (cytochrome b5), encoded by AT2G29970, AT2G40130, AT1G07200

Genes (7): FAD3, FAD7, AT2G29970, AT2G40130, AT1G07200, FAD8, FdC1

Pathway name: α-linolenate biosynthesis I (plants and red algae)

Identifier: PWY-5997
Pathway class: α-Linolenate Biosynthesis
Linked pathways: a [glycerolipid]-α-linolenate -> traumatin and (Z)-3-hexen-1-yl acetate biosynthesis; a [glycerolipid]-linoleate -> linoleate biosynthesis I (plants)
References: PMID 16718484, 11814526

Summary:
Supporting evidence for this pathway in Arabidopsis thaliana col: This pathway is on the list of Accept-If-Predicted Pathways (AIPP) generated for the COMET project, which includes pathways that are present widely throughout the plant kingdom. The AIPP list contains pathways that are automatically accepted if they are predicted for any plant species database. However, AIPP pathways are not automatically imported into databases if they are not predicted by the Pathologic program. Summary from MetaCyc: General Background α-linolenate (often refferred to as simply linolenate) is a polyunsaturated fatty acid (18:3) that is an important constituent of plant membranes. It is also known as an ω-3 fatty acid, referring to the position of the first double bond from the methyl end of the fatty acid. Seed oils are the richest sources of α-linolenate, especially those of rapeseed (canola), soybeans, walnuts, flaxseed (Linseed), perilla, chia and hemp. It is also common in the lipids that are found in thylakoid membranes in the green leaves of broadleaf plants, and in cyanobacteria and alga [PMID 4621688, 414660]. α-linolenate is an essential fatty acid for animals, and is considered an essential dietary requirement for all mammals. About This Pathway In all plant tissues, the major glycerolipids are first synthesized using only palmityl (16:0) and oleoyl (18:1) acyl groups, the products of the plastidic saturated fatty acid synthesis (see palmitate biosynthesis II (type II fatty acid synthase), stearate biosynthesis II (bacteria and plants) and oleate biosynthesis I (plants)). Subsequent desaturation of the fatty acids to the highly unsaturated forms typical of the membranes of plant cells is carried while they are already attached to lipids. Most of the oleoyl-[acp] is released from the [acp]-moiety and exported from the plastid to the endoplasmic reticulum (ER), and is converted to oleoyl-CoA in the process by the plastidic Long chain acyl-CoA synthetase 9, chloroplastic (see oleate biosynthesis I (plants)). The oleoyl-CoA is incorporated into lipids, forming a 1,2-diacyl-sn-glycerol 3-phosphate, a diglyceride, and a phosphatidylcholine (see linoleate biosynthesis I (plants)). Further desaturation of the oleoyl groups to linoleoyl groups in the ER occurrs while incorporated into lipids. The first step, which produces a [glycerolipid]-linoleate, is catalyzed by the linolenate Δ15 desaturase / linoleate desaturase, encoded by the fad2 gene. The second step, which produces a [glycerolipid]-α-linolenate, is catalyzed by the fad3-encoded linolenate Δ15 desaturase / linoleate desaturase. A smaller portion of the oleoyl-[acp] molecules can be incorporated into diacylglycerol and a diglyceride within the chloroplast. In this case, the desaturation to a [glycerolipid]-linoleate occurs by a plastidic desaturase, which is encoded by the G-10795 gene, and further desaturation into a [glycerolipid]-α-linolenate is catalyzed by two plastidic desaturases, encoded by the fad7 and fad8 genes [PMID 12232435, 11814526].
